Caption: Glycerol synthesis pathway from vanillic acid in Novosphingobium aromaticivorans. 2-PDG: 2-phospho-d-glycerate; 3-PDG: 3-phospho-d-glycerate; 3-PDGP: 3-phospho-d-glycerol phosphate; DG3P: d-glyceraldehyde 3-phosphate; GP: glycerone phosphate; G3P: sn-glycerol 3-phosphate; Pi: orthophosphate
Paper: Obtaining PDC and other high-added value products from lignin by in silico genetic engineering in Novosphingobium aromaticivorans
. Isabel María Fernández, et al. J Integr Bioinform. 2026 Feb 25;22(3). PMC13066346, F6
Pathway figure: Glycerol synthesis pathway from vanillic acid in Novosphingobium aromaticivorans
